BioModels BIOMD0000000833: DiCamillo2016 - Insulin signalling pathway - Rule-based model

Organism: Homo sapiens
Publication: PMID 27245161
Annotated as: GO:0008286

Compartments: Vol_cell (size 1)

Species
- I(bs): symbol S1; initial 6.02e+06; UniProt P01308 INS
- IR(NPXY,Y999~u,alpha,beta,loc~m): symbol S2; initial 270900; UniProt P06213 INSR
- IR(NPXY,Y999~u,alpha,beta,loc~c): symbol S3; initial 30100; UniProt P06213 INSR
- IRS1(S636~u,Y~u,Y896,YXXM): symbol S4; initial 541800; UniProt P35568 IRS1
- PI3K(SH2): symbol S5; initial 361200
- PI3K_variant(Y~u): symbol S6; initial 541924
- PI45(): symbol S7; initial 538549
- PI345(): symbol S8; initial 1679.58
- PI34(): symbol S9; initial 1571.22
- PKC(T410~u): symbol S10; initial 180600; UniProt P17252 PRKCA
- GLUT4(loc~c): symbol S11; initial 5.20128e+07; UniProt P14672 SLC2A4
- GLUT4(loc~m): symbol S12; initial 2.1672e+06; UniProt P14672 SLC2A4
- Amino_Acids(): symbol S13; initial 286212
- AMPK(T172~u): symbol S14; initial 586915; UniProt Q13131 PRKAA1
- Akt(S474~u,T309~u): symbol S15; initial 180600; UniProt P31748 V-AKT
- mTORC1(S2448~u): symbol S16; initial 719532; UniProt P42345 MTOR
- mTORC2(S2481~u): symbol S17; initial 537957; UniProt P42345 MTOR
- p70S6K(T389~u): symbol S18; initial 409308
- TSC1_TSC2(S1387~u,T1462~p): symbol S19; initial 426954; UniProt P49815 TSC2
- GS(SH2,state~a): symbol S20; initial 361200
- RasGAP(bs): symbol S21; initial 90300
- SHP2(SH2): symbol S22; initial 541800
- Src(state~i): symbol S23; initial 935508
- Ras(state~GDP): symbol S24; initial 270900
- Raf(state~i): symbol S25; initial 180600; UniProt P04049 RAF1
- Mek(S218_S222~u): symbol S26; initial 361200; UniProt Q02750 MAP2K1
- Erk(T202_T185~u,Y204_Y187~u): symbol S27; initial 722400; UniProt P28482 MAPK1
- SynthG4(): symbol S28; initial 1
- SynthIR(): symbol S29; initial 1
- I(bs!1).IR(NPXY,Y999~u,alpha!1,beta,loc~m): symbol S30; initial 0; UniProt P01308 INS
- Degr(): symbol S31; initial 3.60681e+06
- IRS1(S636~u,Y~p,Y896,YXXM): symbol S32; initial 0; UniProt P35568 IRS1
- IRS1(S636~p,Y~u,Y896,YXXM): symbol S33; initial 0; UniProt P35568 IRS1
- Akt(S474~u,T309~p): symbol S34; initial 0; UniProt P31748 V-AKT
- PKC(T410~p): symbol S35; initial 0; UniProt P17252 PRKCA
- PI3K_variant(Y~p): symbol S36; initial 0
- AMPK(T172~p): symbol S37; initial 0; UniProt Q13131 PRKAA1
- Akt(S474~p,T309~u): symbol S38; initial 0; UniProt P31748 V-AKT
- TSC1_TSC2(S1387~p,T1462~u): symbol S39; initial 0; UniProt P49815 TSC2
- mTORC1(S2448~p): symbol S40; initial 0; UniProt P42345 MTOR
- mTORC2(S2481~p): symbol S41; initial 0; UniProt P42345 MTOR
- p70S6K(T389~p): symbol S42; initial 0
- Src(state~a): symbol S43; initial 0
- Ras(state~GTP): symbol S44; initial 0
- Raf(state~a): symbol S45; initial 0; UniProt P04049 RAF1
- Mek(S218_S222~p): symbol S46; initial 0; UniProt Q02750 MAP2K1
- Erk(T202_T185~p,Y204_Y187~u): symbol S47; initial 0; UniProt P28482 MAPK1
- GS(SH2,state~i): symbol S48; initial 0
- I(bs!1).IR(NPXY,Y999~p,alpha!1,beta,loc~m): symbol S49; initial 0; UniProt P01308 INS
- IRS1(S636~u,Y~p,Y896,YXXM!1).PI3K(SH2!1): symbol S50; initial 0; UniProt P35568 IRS1
- Akt(S474~p,T309~p): symbol S51; initial 0; UniProt P31748 V-AKT
- GS(SH2!1,state~a).IRS1(S636~u,Y~p,Y896!1,YXXM): symbol S52; initial 0
- IRS1(S636~u,Y~p,Y896!1,YXXM).SHP2(SH2!1): symbol S53; initial 0; UniProt P35568 IRS1
- Raf(state~aa): symbol S54; initial 0; UniProt P04049 RAF1
- Erk(T202_T185~p,Y204_Y187~p): symbol S55; initial 0; UniProt P28482 MAPK1
- I(bs!1).I(bs!2).IR(NPXY,Y999~p,alpha!1,beta!2,loc~m): symbol S56; initial 0; UniProt P01308 INS
- I(bs!1).IR(NPXY,Y999~p,alpha!1,beta,loc~c): symbol S57; initial 0; UniProt P01308 INS
- I(bs!1).IR(NPXY!2,Y999~p,alpha!1,beta,loc~m).RasGAP(bs!2): symbol S58; initial 0; UniProt P01308 INS
- GS(SH2!1,state~a).IRS1(S636~u,Y~p,Y896!1,YXXM!2).PI3K(SH2!2): symbol S59; initial 0
- I(bs!1).I(bs!2).IR(NPXY,Y999~p,alpha!1,beta!2,loc~c): symbol S60; initial 0; UniProt P01308 INS
- I(bs!1).I(bs!2).IR(NPXY!3,Y999~p,alpha!1,beta!2,loc~m).RasGAP(bs!3): symbol S61; initial 0; UniProt P01308 INS

Reactions
1. Receptor binding to 1st insulin molecule: I(bs) + IR(NPXY,Y999~u,alpha,beta,loc~m) => I(bs!1).IR(NPXY,Y999~u,alpha!1,beta,loc~m)
   rate = cell * Function_for_R1(S1, S2, cell, k1)
2. Free receptor internalization: IR(NPXY,Y999~u,alpha,beta,loc~m) => IR(NPXY,Y999~u,alpha,beta,loc~c)
   rate = cell * Function_for_R2(S2, cell, k4)
3. Free receptor externalization: IR(NPXY,Y999~u,alpha,beta,loc~c) => IR(NPXY,Y999~u,alpha,beta,loc~m)
   rate = cell * Function_for_R3(S3, cell, k_4)
4. receptor synthesis: SynthIR() => IR(NPXY,Y999~u,alpha,beta,loc~c) + SynthIR()
   rate = cell * Function_for_R4(S29, cell, k5)
5. Receptor Degradation: IR(NPXY,Y999~u,alpha,beta,loc~c) => Degr()
   rate = cell * Function_for_R5(S3, cell, k_5)
6. IRS-1 phosphorylation in Tyr: IRS1(S636~u,Y~u,Y896,YXXM) => IRS1(S636~u,Y~p,Y896,YXXM)
   rate = cell * Function_for_R6(S4, cell, f7)
7. IRS-1 phosphorylation in Ser: IRS1(S636~u,Y~u,Y896,YXXM) => IRS1(S636~p,Y~u,Y896,YXXM)
   rate = cell * Function_for_R7(S4, cell, f7p)
8. Lipid formation 145: PI45() => PI345()
   rate = cell * Function_for_R8(S7, cell, f9)
9. PI45 formation: PI345() => PI45()
   rate = cell * Function_for_R9(S8, _rateLaw1, cell)
10. Lipids formation 134: PI34() => PI345()
   rate = cell * Function_for_R10(S9, cell, k10)
11. Lipid formation rate: PI345() => PI34()
   rate = cell * Function_for_R11(S8, _rateLaw2, cell)
12. Akt phosphorylation: Akt(S474~u,T309~u) => Akt(S474~u,T309~p)
   rate = cell * Function_for_R12(S15, cell, f11)
13. PKC phosphorylation: PKC(T410~u) => PKC(T410~p)
   rate = cell * Function_for_R13(S10, cell, f12)
14. GLUT4 translocation externalize: GLUT4(loc~c) => GLUT4(loc~m)
   rate = cell * Function_for_R14(S11, cell, f13)
15. GLUT4 translocation internalize: GLUT4(loc~m) => GLUT4(loc~c)
   rate = cell * Function_for_R15(S12, cell, k_13)
16. GLUT4 synthesis: SynthG4() => GLUT4(loc~c) + SynthG4()
   rate = cell * Function_for_R16(S28, cell, k14)
17. GLUT4 degradation: GLUT4(loc~c) => Degr()
   rate = cell * Function_for_R17(S11, cell, k_14)
18. PI3k variant phosphorylation: PI3K_variant(Y~u) => PI3K_variant(Y~p)
   rate = cell * Function_for_R18(S6, cell, fp15)
19. IRS1 phosphorylation by P70S6K: IRS1(S636~u,Y~u,Y896,YXXM) => IRS1(S636~p,Y~u,Y896,YXXM)
   rate = cell * Function_for_R19(S4, cell, f15)
20. AMPK_T172 phosphorylation: AMPK(T172~u) => AMPK(T172~p)
   rate = cell * Function_for_R20(S14, cell, f16)
21. Akt phosphorylation in Ser mediated by mTORC2_pS2481: Akt(S474~u,T309~u) => Akt(S474~p,T309~u)
   rate = cell * Function_for_R21(S15, cell, f17)
22. TSC1-TSC2 S1387_phosphorylation_by_AMPK_pT172 and T1462_phosphorylation_by_Akt_pT308: TSC1_TSC2(S1387~u,T1462~p) => TSC1_TSC2(S1387~p,T1462~u)
   rate = cell * Function_for_R22(S19, cell, f21)
23. mTORC1 phosphorylation mediated by TSC1_TSC2_pS1387 and Aminoacids: mTORC1(S2448~u) => mTORC1(S2448~p)
   rate = cell * Function_for_R23(S16, cell, f18)
24. mTORC2 phosphorylation mediated by phosphorylated PI3K_variant: mTORC2(S2481~u) => mTORC2(S2481~p)
   rate = cell * Function_for_R24(S17, cell, f19)
25. p70S6K phosphorylation mediated by mTORC1_pS2448: p70S6K(T389~u) => p70S6K(T389~p)
   rate = cell * Function_for_R25(S18, cell, f20)
26. Src module active: Src(state~i) => Src(state~a)
   rate = cell * Function_for_R26(S23, cell, f24)
27. RAS module GTP: Ras(state~GDP) => Ras(state~GTP)
   rate = cell * Function_for_R27(S24, cell, f28)
28. RAF module active: Raf(state~i) => Raf(state~a)
   rate = cell * Function_for_R28(S25, cell, f30)
29. Mek phosphorylated: Mek(S218_S222~u) => Mek(S218_S222~p)
   rate = cell * Function_for_R29(S26, cell, f33)
30. ERK module phosphorylated 1: Erk(T202_T185~u,Y204_Y187~u) => Erk(T202_T185~p,Y204_Y187~u)
   rate = cell * Function_for_R30(S27, cell, f35)
31. GS inhibition: GS(SH2,state~a) => GS(SH2,state~i)
   rate = cell * Function_for_R31(S20, cell, f39)
32. Receptor releasing1st insulin molecule: I(bs!1).IR(NPXY,Y999~u,alpha!1,beta,loc~m) => I(bs) + IR(NPXY,Y999~u,alpha,beta,loc~m)
   rate = cell * Function_for_R32(S30, cell, k_1)
33. Receptor phosphorylation: I(bs!1).IR(NPXY,Y999~u,alpha!1,beta,loc~m) => I(bs!1).IR(NPXY,Y999~p,alpha!1,beta,loc~m)
   rate = cell * Function_for_R33(S30, cell, k3)
34. IRS-1 dephosphorylation in Tyr: IRS1(S636~u,Y~p,Y896,YXXM) => IRS1(S636~u,Y~u,Y896,YXXM)
   rate = cell * Function_for_R34(S32, cell, f_7)
35. IRS-1 dephosphorylation in Ser: IRS1(S636~p,Y~u,Y896,YXXM) => IRS1(S636~u,Y~u,Y896,YXXM)
   rate = cell * Function_for_R35(S33, cell, k_7p)
36. IRS-1_PI3-K complex formation (PI3-K activation): PI3K(SH2) + IRS1(S636~u,Y~p,Y896,YXXM) => IRS1(S636~u,Y~p,Y896,YXXM!1).PI3K(SH2!1)
   rate = cell * Function_for_R36(S32, S5, cell, k8)
37. Akt phosphorylation in Tyr: Akt(S474~p,T309~u) => Akt(S474~p,T309~p)
   rate = cell * Function_for_R37(S38, cell, f11)
38. Akt dephosphorylation in Tyr: Akt(S474~u,T309~p) => Akt(S474~u,T309~u)
   rate = cell * Function_for_R38(S34, cell, k_11)
39. PKC dephosphorylation: PKC(T410~p) => PKC(T410~u)
   rate = cell * Function_for_R39(S35, cell, k_12)
40. PI3K_variant dephosphorylation by IRp: PI3K_variant(Y~p) => PI3K_variant(Y~u)
   rate = cell * Function_for_R40(S36, cell, p_15)
41. AMPK_T172_dephosphorylation mediated by IRS1_pY: AMPK(T172~p) => AMPK(T172~u)
   rate = cell * Function_for_R41(S37, cell, k_16)
42. Akt phosphorylation in Ser mediated by mTORC2_pS2481_2: Akt(S474~u,T309~p) => Akt(S474~p,T309~p)
   rate = cell * Function_for_R42(S34, cell, f17)
43. Akt dephosphorylation in Ser mediated by mTORC2_pS2481: Akt(S474~p,T309~u) => Akt(S474~u,T309~u)
   rate = cell * Function_for_R43(S38, cell, k_17)
44. TSC1-TSC2 S1387_dephosphorylation_by_AMPK_pT172 and T1462_phosphorylation_by_Akt_pT308: TSC1_TSC2(S1387~p,T1462~u) => TSC1_TSC2(S1387~u,T1462~p)
   rate = cell * Function_for_R44(S39, cell, f_21)
45. mTORC1 dephosphorylation mediated by TSC1_TSC2_pS1387 and Aminoacids: mTORC1(S2448~p) => mTORC1(S2448~u)
   rate = cell * Function_for_R45(S40, cell, f_18)
46. mTORC2 dephosphorylation mediated by phosphorylated PI3K_variant: mTORC2(S2481~p) => mTORC2(S2481~u)
   rate = cell * Function_for_R46(S41, cell, k_19)
47. p70S6K dephosphorylation mediated by mTORC1_pS2448: p70S6K(T389~p) => p70S6K(T389~u)
   rate = cell * Function_for_R47(S42, cell, k_20)
48. Src module inactive: Src(state~a) => Src(state~i)
   rate = cell * Function_for_R48(S43, cell, f25)
49. IRS1-GS complex formation: GS(SH2,state~a) + IRS1(S636~u,Y~p,Y896,YXXM) => GS(SH2!1,state~a).IRS1(S636~u,Y~p,Y896!1,YXXM)
   rate = cell * Function_for_R49(S20, S32, cell, k26)
50. IRS1-SHP2 complex formation: SHP2(SH2) + IRS1(S636~u,Y~p,Y896,YXXM) => IRS1(S636~u,Y~p,Y896!1,YXXM).SHP2(SH2!1)
   rate = cell * Function_for_R50(S22, S32, cell, k27)
51. Ras module GDP: Ras(state~GTP) => Ras(state~GDP)
   rate = cell * Function_for_R51(S44, cell, f29)
52. RAF module active-active: Raf(state~a) => Raf(state~aa)
   rate = cell * Function_for_R52(S45, cell, f31)
53. MEK dephosphorylation: Mek(S218_S222~p) => Mek(S218_S222~u)
   rate = cell * Function_for_R53(S46, cell, f34)
54. ERK module dephosphorylation: Erk(T202_T185~p,Y204_Y187~u) => Erk(T202_T185~u,Y204_Y187~u)
   rate = cell * Function_for_R54(S47, cell, f38)
55. ERK module y204_y187 dephosphorylation: Erk(T202_T185~p,Y204_Y187~u) => Erk(T202_T185~p,Y204_Y187~p)
   rate = cell * Function_for_R55(S47, cell, f36)
56. GS activation: GS(SH2,state~i) => GS(SH2,state~a)
   rate = cell * Function_for_R56(S48, cell, f_39)
57. Receptor binding 2nd insulin molecule: I(bs) + I(bs!1).IR(NPXY,Y999~p,alpha!1,beta,loc~m) => I(bs!1).I(bs!2).IR(NPXY,Y999~p,alpha!1,beta!2,loc~m)
   rate = cell * Function_for_R57(S1, S49, cell, k2)
58. Receptor unbinding and dephosphorylation (on the cell membrane): I(bs!1).IR(NPXY,Y999~p,alpha!1,beta,loc~m) => I(bs) + IR(NPXY,Y999~u,alpha,beta,loc~m)
   rate = cell * Function_for_R58(S49, cell, f_3)
59. Phosphorylated receptor internalization: I(bs!1).IR(NPXY,Y999~p,alpha!1,beta,loc~m) => I(bs!1).IR(NPXY,Y999~p,alpha!1,beta,loc~c)
   rate = cell * Function_for_R59(S49, cell, k4p)
60. IRS-1_PI3-K complex dissociation (PI3-K inactivation): IRS1(S636~u,Y~p,Y896,YXXM!1).PI3K(SH2!1) => PI3K(SH2) + IRS1(S636~u,Y~p,Y896,YXXM)
   rate = cell * Function_for_R60(S50, cell, k_8)
61. Akt phosphorylation/dephosphorylation in Tyr: Akt(S474~p,T309~p) => Akt(S474~p,T309~u)
   rate = cell * Function_for_R61(S51, cell, k_11)
62. Akt dephosphorylation in Tyr phosphorylated form: Akt(S474~p,T309~p) => Akt(S474~u,T309~p)
   rate = cell * Function_for_R62(S51, cell, k_17)
63. RasGAP module_forward: RasGAP(bs) + I(bs!1).IR(NPXY,Y999~p,alpha!1,beta,loc~m) => I(bs!1).IR(NPXY!2,Y999~p,alpha!1,beta,loc~m).RasGAP(bs!2)
   rate = cell * Function_for_R63(S21, S49, cell, k22)
64. IRS1-GS complex formation_2: GS(SH2,state~a) + IRS1(S636~u,Y~p,Y896,YXXM!1).PI3K(SH2!1) => GS(SH2!1,state~a).IRS1(S636~u,Y~p,Y896!1,YXXM!2).PI3K(SH2!2)
   rate = cell * Function_for_R64(S20, S50, cell, k26)
65. IRS1-GS complex dissociation: GS(SH2!1,state~a).IRS1(S636~u,Y~p,Y896!1,YXXM) => GS(SH2,state~a) + IRS1(S636~u,Y~p,Y896,YXXM)
   rate = cell * Function_for_R65(S52, cell, k_26)
66. IRS1-SHP2 complex dissociation: IRS1(S636~u,Y~p,Y896!1,YXXM).SHP2(SH2!1) => SHP2(SH2) + IRS1(S636~u,Y~p,Y896,YXXM)
   rate = cell * Function_for_R66(S53, cell, k_27)
67. RAF module inactivation: Raf(state~aa) => Raf(state~i)
   rate = cell * Function_for_R67(S54, cell, f32)
68. ERK module phosphorylated and Y187 dephosphorylated: Erk(T202_T185~p,Y204_Y187~p) => Erk(T202_T185~p,Y204_Y187~u)
   rate = cell * Function_for_R68(S55, cell, f37)
69. IRS1-GS and IRS1-SHP2 complex disruption and IRS1 dephosphorylation: GS(SH2!1,state~a).IRS1(S636~u,Y~p,Y896!1,YXXM) => GS(SH2,state~a) + IRS1(S636~u,Y~p,Y896,YXXM)
   rate = cell * Function_for_R69(S52, cell, f40)
70. IRS1-GS and IRS1-SHP2 complex formation and IRS1 phosphorylation: IRS1(S636~u,Y~p,Y896!1,YXXM).SHP2(SH2!1) => SHP2(SH2) + IRS1(S636~u,Y~p,Y896,YXXM)
   rate = cell * Function_for_R70(S53, cell, k41)
71. Receptor dissociating 2nd insulin molecule: I(bs!1).I(bs!2).IR(NPXY,Y999~p,alpha!1,beta!2,loc~m) => I(bs) + I(bs!1).IR(NPXY,Y999~p,alpha!1,beta,loc~m)
   rate = cell * Function_for_R71(S56, cell, k_2)
72. Phosphorylated receptor internalization_ 2: I(bs!1).I(bs!2).IR(NPXY,Y999~p,alpha!1,beta!2,loc~m) => I(bs!1).I(bs!2).IR(NPXY,Y999~p,alpha!1,beta!2,loc~c)
   rate = cell * Function_for_R72(S56, cell, k4p)
73. Phosphorylated receptor externalization: I(bs!1).IR(NPXY,Y999~p,alpha!1,beta,loc~c) => I(bs!1).IR(NPXY,Y999~p,alpha!1,beta,loc~m)
   rate = cell * Function_for_R73(S57, cell, k_4p)
74. Receptor unbinding and dephosphorylation (inside the cell): I(bs!1).IR(NPXY,Y999~p,alpha!1,beta,loc~c) => IR(NPXY,Y999~u,alpha,beta,loc~c)
   rate = cell * Function_for_R74(S57, cell, f6)
75. RasGAP module activation: RasGAP(bs) + I(bs!1).I(bs!2).IR(NPXY,Y999~p,alpha!1,beta!2,loc~m) => I(bs!1).I(bs!2).IR(NPXY!3,Y999~p,alpha!1,beta!2,loc~m).RasGAP(bs!3)
   rate = cell * Function_for_R75(S21, S56, cell, k22)
76. RasGAP module inactivation: I(bs!1).IR(NPXY!2,Y999~p,alpha!1,beta,loc~m).RasGAP(bs!2) => RasGAP(bs) + I(bs!1).IR(NPXY,Y999~p,alpha!1,beta,loc~m)
   rate = cell * Function_for_R76(S58, cell, k_22)
77. IRS1-GS complex formation_3: GS(SH2!1,state~a).IRS1(S636~u,Y~p,Y896!1,YXXM!2).PI3K(SH2!2) => GS(SH2,state~a) + IRS1(S636~u,Y~p,Y896,YXXM!1).PI3K(SH2!1)
   rate = cell * Function_for_R77(S59, cell, k_26)
78. IRS1-GS and IRS1-SHP2 complex disruption and IRS1 dephosphorylation _2: GS(SH2!1,state~a).IRS1(S636~u,Y~p,Y896!1,YXXM!2).PI3K(SH2!2) => GS(SH2,state~a) + IRS1(S636~u,Y~p,Y896,YXXM!1).PI3K(SH2!1)
   rate = cell * Function_for_R78(S59, cell, f40)
79. SHP2 activity against RasGAP: I(bs!1).IR(NPXY!2,Y999~p,alpha!1,beta,loc~m).RasGAP(bs!2) => RasGAP(bs) + I(bs!1).IR(NPXY,Y999~p,alpha!1,beta,loc~m)
   rate = cell * Function_for_R79(S58, cell, f42)
80. Phosphorylated receptor internalization_3: I(bs!1).I(bs!2).IR(NPXY,Y999~p,alpha!1,beta!2,loc~c) => I(bs!1).I(bs!2).IR(NPXY,Y999~p,alpha!1,beta!2,loc~m)
   rate = cell * Function_for_R80(S60, cell, k_4p)
81. Receptor unbinding and dephosphorylation (inside the cell) _2: I(bs!1).I(bs!2).IR(NPXY,Y999~p,alpha!1,beta!2,loc~c) => IR(NPXY,Y999~u,alpha,beta,loc~c)
   rate = cell * Function_for_R81(S60, cell, f6)
82. RasGAP module _2: I(bs!1).I(bs!2).IR(NPXY!3,Y999~p,alpha!1,beta!2,loc~m).RasGAP(bs!3) => RasGAP(bs) + I(bs!1).I(bs!2).IR(NPXY,Y999~p,alpha!1,beta!2,loc~m)
   rate = cell * Function_for_R82(S61, cell, k_22)
83. SHP2 activity against RasGAP_2: I(bs!1).I(bs!2).IR(NPXY!3,Y999~p,alpha!1,beta!2,loc~m).RasGAP(bs!3) => RasGAP(bs) + I(bs!1).I(bs!2).IR(NPXY,Y999~p,alpha!1,beta!2,loc~m)
   rate = cell * Function_for_R83(S61, cell, f42)

Rules and equations
- IRS1_GS_complex = S52 + S59
- Akt_pS474 = 0 + S38
- IRS1_unphos = 0 + S4
- GLUT4_cyt = 0 + S11
- RasGDP = 0 + S24
- IRS1_pYtot = S32 + S50 + S52 + S53 + S59
- Aminoacids = 0 + S13
- f18 = k18 * Aminoacids
- TSC1_TSC2_pS1387 = 0 + S39
- f_18 = k_18 * TSC1_TSC2_pS1387
- IR_bound2_memb = S56 + S61
- mTORC2_pS2481 = 0 + S41
- IR_unphos_memb = 0 + S2
- IR_bound1_memb = S49 + S58
- TSC1_TSC2_pT1462 = 0 + S19
- p70S6K_pT389 = 0 + S42
- Akt_pS = S38 + S51
- IRS1_pS636 = 0 + S33
- PI34 = 0 + S9
- Akt_pT = S34 + S51
- f40 = V40 / (Km40 + IRS1_GS_complex)
- mTORC1_pS2448 = 0 + S40
- f20 = k20 * mTORC1_pS2448
- Mek_pS218_S222 = 0 + S46
- PI345 = 0 + S8
- f11 = k11 * (PI345 - PI345_init) / (PI345_init * 10 - PI345_init)
- GLUT4_memb = 0 + S12
- f12 = k12 * (PI345 - PI345_init) / (PI345_init * 10 - PI345_init)
- Akt_pT309 = 0 + S34
- mTORC1 = 0 + S16
- AMPK_pT172 = 0 + S37
- IRS1_pY = 0 + S32
- f16 = k16 * IRS1_pY
- Akt_pp = 0 + S51
- IR_bound_memb = S49 + S56 + S58 + S61
- PKC_pT410 = 0 + S35
- f13 = k13 + k13p * (0.2 * (Akt_pT309 + Akt_pS474 + Akt_pp) / Akt_init + 0.8 * PKC_pT410 / PKC_init)
- f_21 = k_21 * Akt_pT
- f17 = k17 * mTORC2_pS2481
- f28 = kcat28 * IRS1_GS_complex / (Km28 + RasGDP)
- f21 = k21 * AMPK_pT172
- iSrc = 0 + S23
- IR_phos_memb = S49 + S56 + S58 + S61
- f24 = 0.1 / 10 * kcat24 * alpha24 * IR_phos_memb / (Km24 + iSrc)
- fp15 = p15 * IR_phos_memb
- Insulin = 0 + S1
- RasGTP = 0 + S44
- f_39 = k_39
- f15 = k15 * Vmax * p70S6K_pT389^n_p70 / (Kd_p70 + p70S6K_pT389^n_p70)
- f34 = V34 / (Km34 + Mek_pS218_S222)
- aRaf = 0 + S45
- Raf = 0 + S25
- f30 = kcat30 * RasGTP / (Km30 + Raf)
- aSrc = 0 + S43
- f25 = V25 / (Km25 + aSrc)
- IRS1_PI3K_complex = S50 + S59
- Mek = 0 + S26
- f7p = k7p * Vmax * PKC_pT410^n / (Kd_pkc + PKC_pT410^n)
- PI3K_variant_p = 0 + S36
- f19 = k19 * PI3K_variant_p
- aaRaf = 0 + S54
- f32 = kcat32 * PKA / (Km32 + aaRaf) + alpha32 * (Akt_pT309 + beta32 * Akt_pp)
- f7 = k7 * IR_phos_memb / IR_free_memb_init
- f6 = k6 * PTP * (1 - Vmax / 2 * Akt_pT^n / (Kd_akt + Akt_pT^n))
- iGS = 0 + S48
- IR_RasGAP_complex = S58 + S61
- f29 = kcat29 * (bRasGAP + IR_RasGAP_complex) / (Km29 + RasGTP)
- f_7 = k_7 * PTP * (1 - Vmax / 2 * Akt_pT^n / (Kd_akt + Akt_pT^n))
- GS = 0 + S20
- Erk_ppY204_Y187 = 0 + S55
- f39 = kcat39 * Erk_ppY204_Y187 / (Km39 + GS)
- f_3 = k_3 * PTP * (1 - Vmax / 2 * Akt_pT^n / (Kd_akt + Akt_pT^n))
- Erk_pT202_T185 = 0 + S47
- f37 = V37 / (Km37 + Erk_ppY204_Y187 + Erk_pT202_T185 * Km37 / Km38)
- f38 = V38 / (Km38 + Erk_pT202_T185 + Erk_ppY204_Y187 * Km38 / Km37)
- Erk = 0 + S27
- f36 = kcat36 * Mek_pS218_S222 / (Km36 + Erk_pT202_T185 + Erk * Km36 / Km35)
- f35 = kcat35 * Mek_pS218_S222 / (Km35 + Erk + Erk_pT202_T185 * Km35 / Km36)
- IRS1_SHP2_complex = 0 + S53
- f42 = k42 * IRS1_SHP2_complex
- f31 = kcat31 * aSrc / (Km31 + aRaf)
- f9 = k9a * IRS1_PI3K_complex + k9b
- f33 = kcat33 * aaRaf / (Km33 + Mek)

Functions
- Function_for_R69(S52, cell, f40) = f40 * S52 / cell
- Function_for_R10(S9, cell, k10) = k10 * S9 / cell
- Function_for_R71(S56, cell, k_2) = k_2 * S56 / cell
- Function_for_R46(S41, cell, k_19) = k_19 * S41 / cell
- Function_for_R60(S50, cell, k_8) = k_8 * S50 / cell
- Function_for_R78(S59, cell, f40) = f40 * S59 / cell
- Function_for_R34(S32, cell, f_7) = f_7 * S32 / cell
- Function_for_R11(S8, _rateLaw2, cell) = _rateLaw2 * S8 / cell
- Function_for_R22(S19, cell, f21) = f21 * S19 / cell
- Function_for_R36(S32, S5, cell, k8) = k8 * S5 * S32 / cell
- Function_for_R65(S52, cell, k_26) = k_26 * S52 / cell
- Function_for_R75(S21, S56, cell, k22) = k22 * S21 * S56 / cell
- Function_for_R52(S45, cell, f31) = f31 * S45 / cell
- Function_for_R8(S7, cell, f9) = f9 * S7 / cell
- Function_for_R13(S10, cell, f12) = f12 * S10 / cell
- Function_for_R53(S46, cell, f34) = f34 * S46 / cell
- Function_for_R72(S56, cell, k4p) = k4p * S56 / cell
- Function_for_R70(S53, cell, k41) = k41 * S53 / cell
- Function_for_R45(S40, cell, f_18) = f_18 * S40 / cell
- Function_for_R1(S1, S2, cell, k1) = k1 * S1 * S2 / cell
- Function_for_R43(S38, cell, k_17) = k_17 * S38 / cell
- Function_for_R39(S35, cell, k_12) = k_12 * S35 / cell
- Function_for_R59(S49, cell, k4p) = k4p * S49 / cell
- Function_for_R77(S59, cell, k_26) = k_26 * S59 / cell
- Function_for_R31(S20, cell, f39) = f39 * S20 / cell
- Function_for_R42(S34, cell, f17) = f17 * S34 / cell
- Function_for_R25(S18, cell, f20) = f20 * S18 / cell
- Function_for_R21(S15, cell, f17) = f17 * S15 / cell
- Function_for_R56(S48, cell, f_39) = f_39 * S48 / cell
- Function_for_R20(S14, cell, f16) = f16 * S14 / cell
- Function_for_R47(S42, cell, k_20) = k_20 * S42 / cell
- Function_for_R14(S11, cell, f13) = f13 * S11 / cell
- Function_for_R63(S21, S49, cell, k22) = k22 * S21 * S49 / cell
- Function_for_R67(S54, cell, f32) = f32 * S54 / cell
- Function_for_R27(S24, cell, f28) = f28 * S24 / cell
- Function_for_R24(S17, cell, f19) = f19 * S17 / cell
- Function_for_R33(S30, cell, k3) = k3 * S30 / cell
- Function_for_R7(S4, cell, f7p) = f7p * S4 / cell
- Function_for_R15(S12, cell, k_13) = k_13 * S12 / cell
- Function_for_R82(S61, cell, k_22) = k_22 * S61 / cell
- Function_for_R38(S34, cell, k_11) = k_11 * S34 / cell
- Function_for_R58(S49, cell, f_3) = f_3 * S49 / cell
- Function_for_R37(S38, cell, f11) = f11 * S38 / cell
- Function_for_R74(S57, cell, f6) = f6 * S57 / cell
- Function_for_R12(S15, cell, f11) = f11 * S15 / cell
- Function_for_R79(S58, cell, f42) = f42 * S58 / cell
- Function_for_R83(S61, cell, f42) = f42 * S61 / cell
- Function_for_R2(S2, cell, k4) = k4 * S2 / cell
- Function_for_R16(S28, cell, k14) = k14 * S28 / cell
- Function_for_R51(S44, cell, f29) = f29 * S44 / cell
- Function_for_R68(S55, cell, f37) = f37 * S55 / cell
- Function_for_R54(S47, cell, f38) = f38 * S47 / cell
- Function_for_R5(S3, cell, k_5) = k_5 * S3 / cell
- Function_for_R35(S33, cell, k_7p) = k_7p * S33 / cell
- Function_for_R62(S51, cell, k_17) = k_17 * S51 / cell
- Function_for_R44(S39, cell, f_21) = f_21 * S39 / cell
- Function_for_R76(S58, cell, k_22) = k_22 * S58 / cell
- Function_for_R4(S29, cell, k5) = k5 * S29 / cell
- Function_for_R73(S57, cell, k_4p) = k_4p * S57 / cell
- Function_for_R57(S1, S49, cell, k2) = k2 * S1 * S49 / cell
- Function_for_R19(S4, cell, f15) = f15 * S4 / cell
- Function_for_R55(S47, cell, f36) = f36 * S47 / cell
- Function_for_R81(S60, cell, f6) = f6 * S60 / cell
- Function_for_R32(S30, cell, k_1) = k_1 * S30 / cell
- Function_for_R30(S27, cell, f35) = f35 * S27 / cell
- Function_for_R9(S8, _rateLaw1, cell) = _rateLaw1 * S8 / cell
- Function_for_R41(S37, cell, k_16) = k_16 * S37 / cell
- Function_for_R18(S6, cell, fp15) = fp15 * S6 / cell
- Function_for_R64(S20, S50, cell, k26) = k26 * S20 * S50 / cell
- Function_for_R17(S11, cell, k_14) = k_14 * S11 / cell
- Function_for_R48(S43, cell, f25) = f25 * S43 / cell
- Function_for_R28(S25, cell, f30) = f30 * S25 / cell
- Function_for_R66(S53, cell, k_27) = k_27 * S53 / cell
- Function_for_R61(S51, cell, k_11) = k_11 * S51 / cell
- Function_for_R26(S23, cell, f24) = f24 * S23 / cell
- Function_for_R29(S26, cell, f33) = f33 * S26 / cell
- Function_for_R49(S20, S32, cell, k26) = k26 * S20 * S32 / cell
- Function_for_R23(S16, cell, f18) = f18 * S16 / cell
- Function_for_R80(S60, cell, k_4p) = k_4p * S60 / cell
- Function_for_R6(S4, cell, f7) = f7 * S4 / cell
- Function_for_R3(S3, cell, k_4) = k_4 * S3 / cell
- Function_for_R50(S22, S32, cell, k27) = k27 * S22 * S32 / cell
- Function_for_R40(S36, cell, p_15) = p_15 * S36 / cell

Parameters
NA = 6.02e+23; Vo = 1e-10; V = 3e-12; nM = 1e-09; SF2 = 28621; PTP = 1; PTEN = 1; SHIP = 1; I_init = 0; Amino_Acids_input = 0; SynthG4_init = 1; SynthIR_init = 1
k_1 = 0.2; k_2 = 20; k3 = 2500; k_3 = 0.2; Kd_akt = 2.955e+12; Kd_pkc = 2.955e+12; Kd_p70 = 4e+08; n = 4; n_p70 = 2; Vmax = 1; k4 = 0.000333333; k_4 = 0.003
k4p = 0.0021; k_4p = 0.00021; k_5 = 0.00128361; k5 = 38.6365; k6 = 0.461; k7 = 4.16; k_7 = 2.22; k7p = 0.346574; k_7p = 1.386; k8 = 5.18091e-06; k_8 = 10; k9s = 1.38629
k9a = 1.99817e-05; k_10 = 2.77259; k11 = 0.346574; k12 = 0.346574; k13 = 0.00695833; k_13 = 0.167; k13p = 0.104375; k_14 = 0.001155; p15 = 6.11296e-07; p_15 = 10; k15 = 12; k_16 = 0.0107215
k17 = 0.0004592; k_19 = 0.0183735; k_20 = 0.693147; k_21 = 1.76501e-05; kcat24 = 399.6; alpha24 = 0.00025; kcat28 = 319.8; kcat29 = 1.2e+06; kcat30 = 6; kcat31 = 199.8; kcat32 = 39.96; beta32 = 2
kcat33 = 7.98; kcat35 = 19.98; kcat36 = 39.96; kcat39 = 2.796; k_39 = 0.003996; k41 = 39.96; u = 1806; IR_free_memb_init = 270900; IR_free_cyt_init = 30100; IRS1_init = 541800; PI3K_init = 361200; PI45_init = 538549
PI345_init = 1679.58; PI34_init = 1571.22; PKC_init = 180600; GLUT4_memb_init = 2.1672e+06; GLUT4_cyt_init = 5.20128e+07; AMPK_init = 586914; mTORC1_init = 719532; mTORC2_init = 537957; p70S6K_init = 409309; TSC1_TSC2_pT1462_init = 426954; PI3K_variant_init = 541924; GS_init = 361200
RasGAP_init = 90300; SHP2_init = 541800; iSrc_init = 935508; RasGDP_init = 270900; Raf_init = 180600; Mek_init = 361200; Erk_init = 722400; Akt_init = 180600; k1 = 9.96678e-07; k2 = 9.96678e-07; k_9 = 42.036; k9b = 0.131098
k10 = 2.9638; k_11 = 3.46574; k_12 = 3.46574; k14 = 60074.8; k16 = 0.000342324; k_17 = 0.0341513; k_18 = 3.72635e-07; k18 = 1.48143e-08; k19 = 1.31146e-05; k20 = 3.92661e-06; k21 = 1.27735e-06; k22 = 2.21262e-09
k_22 = 7.992; Km24 (v25) = 198660; V25 = 721678; Km25 = 90300; k26 = 2.21262e-05; k_26 = 3996; k27 = 2.21262e-05; k_27 = 39.96; Km28 = 90300; bRasGAP = 0.01806; Km29 = 90300; Km30 = 722400
Km31 = 18060; PKA = 180600; Km32 = 1.806e+07; alpha32 = 3.32226e-08; Km33 = 90300; V34 = 1.79878e+06; Km34 = 1.21959e+06; Km35 = 903000; Km36 = 903000; V37 = 3.60839e+06; Km37 = 903000; Km38 = 903000
V38 = 2.52804e+06; Km39 = 9.03e+06; V40 = 3.60839e+07; Km40 = 258800; k42 = 0.00044186; _rateLaw1 = 42.036; _rateLaw2 = 2.77259

Initial assignments
- u = NA * V * nM
- IR_free_memb_init = 1 * 150 * u
- IR_free_cyt_init = 0.1 * 150 * u / 0.9
- IRS1_init = 300 * u
- PI3K_init = 200 * u
- PI45_init = 0.994 * IRS1_init
- PI345_init = 0.0031 * IRS1_init
- PI34_init = 0.0029 * IRS1_init
- PKC_init = 100 * u
- GLUT4_memb_init = 4 * IRS1_init
- GLUT4_cyt_init = 96 * IRS1_init
- AMPK_init = 20.5064 * SF2
- mTORC1_init = 25.14 * SF2
- mTORC2_init = 18.7959 * SF2
- p70S6K_init = 14.301 * SF2
- TSC1_TSC2_pT1462_init = 14.9175 * SF2
- PI3K_variant_init = 18.9345 * SF2
- GS_init = 200 * u
- RasGAP_init = 50 * u
- SHP2_init = 300 * u
- iSrc_init = 518 * u
- RasGDP_init = 150 * u
- Raf_init = 100 * u
- Mek_init = 200 * u
- Erk_init = 400 * u
- Akt_init = 100 * u
- k1 = 60000000 / (NA * Vo)
- k2 = 60000000 / (NA * Vo)
- k_9 = 94 / 3.1 * k9s
- k9b = 0.31 / 99.4 * k_9
- k10 = 3.1 / 2.9 * k_10
- k_11 = 10 * k11
- k_12 = 10 * k12
- k14 = 0.001155 * GLUT4_cyt_init
- k16 = 9.79766 / SF2
- k_17 = 0.00640216 * SF2 / 5365.42
- k_18 = 0.0106652 / SF2
- k18 = 0.000424 / SF2
- k19 = 0.375353 / SF2
- k20 = 0.00184043 * k_20 / 0.0113512 / SF2
- k21 = 0.0365589 / SF2
- k22 = 6.66e-08 / (u * 1 / 60)
- k_22 = 2000000 * k22 * u
- Km24 = 110 * u
- V25 = 6.66 * u / (1 / 60)
- Km25 = 50 * u
- k26 = 0.000666 / (u * 1 / 60)
- k_26 = 100000 * k26 * u
- k27 = 0.000666 / (u * 1 / 60)
- k_27 = 1000 * u * k27
- Km28 = 50 * u
- bRasGAP = 1e-05 * u
- Km29 = 50 * u
- Km30 = 400 * u
- Km31 = 10 * u
- PKA = 100 * u
- Km32 = 10000 * u
- alpha32 = 1e-06 / (u * 1 / 60)
- Km33 = 50 * u
- V34 = 16.6 * u / (1 / 60)
- Km34 = 675.299 * u
- Km35 = 500 * u
- Km36 = 500 * u
- V37 = 33.3 * u / (1 / 60)
- Km37 = 500 * u
- Km38 = 500 * u
- V38 = 23.33 * u / (1 / 60)
- Km39 = 5000 * u
- V40 = 333 * u / (1 / 60)
- Km40 = 143.3 * u
- k42 = 0.0133 / (u * 1 / 60)
- _rateLaw1 = k_9 * PTEN
- _rateLaw2 = k_10 * SHIP